TMEM42 (Homo sapiens): relations recorded in Comparative Toxicogenomics Database
Gene-to-gene relations here were derived automatically, often by joining two papers through a shared chemical. They need not mean that one gene acts on the other.

TMEM42 has its expression controlled by INS [PMID 28628672]; NOG [PMID 27188386].
TMEM42 is affected by 17beta-estradiol [PMID 23019147, 31614463]; 2-methylcholine [PMID 21179406]; 3-isobutyl-1-methyl-7H-xanthine [PMID 28628672]; 5-aza-2'-deoxycytidine [PMID 23300844]; Copper [PMID 24690739]; acrylamide [PMID 32763439]; aflatoxin B1 [PMID 27153756]; all-trans-retinoic acid [PMID 23724009]; benzo[a]pyrene [PMID 27901495]; bisphenol A [PMID 28628672, 29275510, 33221593]; cisplatin [PMID 23300844]; copper(II) sulfate [PMID 19549813]; cyclosporin A [PMID 20106945]; dexamethasone [PMID 28628672]; disulfiram [PMID 24690739]; dorsomorphin [PMID 27188386]; hydrogen peroxide [PMID 20044591]; indometacin [PMID 28628672]; lead(0) [PMID 28903495]; menadione [PMID 20044591]; methyl methanesulfonate [PMID 23649840]; niclosamide [PMID 36318118]; ozone [PMID 35430440]; phenylmercury acetate [PMID 26272509, 27188386]; sodium arsenite [PMID 28589171].
TMEM42 is affected by tunicamycin [PMID 29453283]; valproic acid [PMID 17292431, 23179753, 25979313, 26272509, 27188386].